2''-galloylhyperin
Homo sapiens, Comparative Toxicogenomics Database, MeSH C087939

2''-galloylhyperin results in increased expression of protein:
- HMOX1 (PMID 28213291)

Interactions in context:
- 2''-galloylhyperin inhibits the reaction [Hydrogen Peroxide results in increased expression of BAX protein] (PMID 28213291)
- 2''-galloylhyperin inhibits the reaction [Hydrogen Peroxide results in decreased expression of BCL2 protein] (PMID 28213291)
- 2''-galloylhyperin inhibits the reaction [Hydrogen Peroxide results in increased expression of CASP3 protein modified form] (PMID 28213291)
- 2-(4-morpholinyl)-8-phenyl-4H-1-benzopyran-4-one inhibits the reaction [2''-galloylhyperin results in increased expression of HMOX1 protein] (PMID 28213291)
- 2''-galloylhyperin inhibits the reaction [Hydrogen Peroxide results in increased phosphorylation of MAPK1 protein] (PMID 28213291)
- 2''-galloylhyperin inhibits the reaction [Hydrogen Peroxide results in increased phosphorylation of MAPK3 protein] (PMID 28213291)
- 2''-galloylhyperin inhibits the reaction [Hydrogen Peroxide results in increased phosphorylation of MAPK8 protein] (PMID 28213291)
- 2''-galloylhyperin inhibits the reaction [Hydrogen Peroxide results in increased phosphorylation of MAPK9 protein] (PMID 28213291)
- 2-(4-morpholinyl)-8-phenyl-4H-1-benzopyran-4-one inhibits the reaction [2''-galloylhyperin affects the localization of and results in increased activity of NFE2L2 protein] (PMID 28213291)
- 2''-galloylhyperin affects the localization of and results in increased activity of NFE2L2 protein (PMID 28213291)

Effects on cell and tissue processes:
- 2-(4-morpholinyl)-8-phenyl-4H-1-benzopyran-4-one inhibits the reaction [2''-galloylhyperin results in increased activation of protein kinase B activity], in Hep G2 Cells (PMID 28213291)
- 2''-galloylhyperin results in increased activation of protein kinase B activity, in Hep G2 Cells (PMID 28213291)
- 2''-galloylhyperin affects glutathione metabolic process, in Hep G2 Cells (PMID 28213291)
- [2''-galloylhyperin affects glutathione metabolic process] which results in increased abundance of Glutathione, in Hep G2 Cells (PMID 28213291)
- 2''-galloylhyperin inhibits the reaction [Hydrogen Peroxide affects glutathione metabolic process], in Hep G2 Cells (PMID 28213291)
- 2''-galloylhyperin inhibits the reaction [[Hydrogen Peroxide affects glutathione metabolic process] which results in decreased abundance of Glutathione], in Hep G2 Cells (PMID 28213291)
- 2''-galloylhyperin inhibits the reaction [Hydrogen Peroxide results in increased positive regulation of apoptotic process], in Hep G2 Cells (PMID 28213291)
- 2-(4-morpholinyl)-8-phenyl-4H-1-benzopyran-4-one inhibits the reaction [2''-galloylhyperin inhibits the reaction [Hydrogen Peroxide results in increased positive regulation of cell death]], in Hep G2 Cells (PMID 28213291)
- zinc protoporphyrin inhibits the reaction [2''-galloylhyperin inhibits the reaction [Hydrogen Peroxide results in increased positive regulation of cell death]], in Hep G2 Cells (PMID 28213291)
- 2''-galloylhyperin inhibits the reaction [Hydrogen Peroxide results in increased positive regulation of cytosolic calcium ion concentration], in Hep G2 Cells (PMID 28213291)
- 2''-galloylhyperin inhibits the reaction [Hydrogen Peroxide results in decreased positive regulation of mitochondrial membrane potential], in Hep G2 Cells (PMID 28213291)
- 2''-galloylhyperin inhibits the reaction [Hydrogen Peroxide results in increased positive regulation of p38MAPK cascade], in Hep G2 Cells (PMID 28213291)
- 2-(4-morpholinyl)-8-phenyl-4H-1-benzopyran-4-one inhibits the reaction [2''-galloylhyperin results in increased positive regulation of protein import into nucleus], in Hep G2 Cells (PMID 28213291)
- 2-(4-morpholinyl)-8-phenyl-4H-1-benzopyran-4-one inhibits the reaction [[2''-galloylhyperin results in increased positive regulation of protein import into nucleus] which affects the localization of NFE2L2 protein], in Hep G2 Cells (PMID 28213291)
- 2''-galloylhyperin results in increased positive regulation of protein import into nucleus, in Hep G2 Cells (PMID 28213291)
- [2''-galloylhyperin results in increased positive regulation of protein import into nucleus] which affects the localization of NFE2L2 protein, in Hep G2 Cells (PMID 28213291)
- 2''-galloylhyperin inhibits the reaction [Hydrogen Peroxide results in increased positive regulation of reactive oxygen species biosynthetic process], in Hep G2 Cells (PMID 28213291)
